LacR regulon
Staphylococcus capitis SK14, RegPrecise 3

Biological process: Lactose utilization
Effector: Galactose-6-phosphate
Regulator family: DeoR
Regulator locus tag: STACA0001_1280
Regulog: LacR - Staphylococcaceae
Regulator type: Transcription factor
Regulation mode: repressor
Size: 7 genes in 1 operons
Method: comparative genomics reconstruction; positions are relative to the first gene's start codon

Regulated operons:
Operon lacA-lacB-lacC-lacD-lacF-lacE-lacG
  Site: TGTTGTATAGTGTTT at -98 (score 3.4)
  lacA (STACA0001_1281): galactose-6-phosphate isomerase LacA subunit
  lacB (STACA0001_1282): galactose-6-phosphate isomerase LacB subunit
  lacC (STACA0001_1283): tagatose-6-phosphate kinase
  lacD (STACA0001_1284): tagatose 1,6-diphosphate aldolase
  lacF (STACA0001_1285): PTS system, lactose-specific IIA component
  lacE (STACA0001_1286): PTS system, lactose-specific IIBC component
  lacG (STACA0001_1287): 6-phospho-beta-galactosidase
